LPS lipid A biosynthesis in Escherichia coli (strain K12 / MC4100 / BW2952)

Class: Bacterial outer membrane biogenesis

Member: Bifunctional protein GlmU, gene glmU (BWG_3421), UniProt C4ZZ08, EC 2.7.7.23, 2.3.1.157
  alpha-D-glucosamine 1-phosphate + acetyl-CoA = N-acetyl-alpha-D-glucosamine 1-phosphate + CoA + H(+) [RHEA:13725]
  N-acetyl-alpha-D-glucosamine 1-phosphate + UTP + H(+) = UDP-N-acetyl-alpha-D-glucosamine + diphosphate [RHEA:13509]
  Cofactors: Mg(2+)
  Location: Cytoplasm
  Evidence for the pathway: by sequence model
